CopR regulon
Lactobacillus johnsonii NCC 533, RegPrecise 3

Biological process: Copper homeostasis
Effector: Copper ion, (Cu2+)
Regulator family: CopY
Regulator locus tag: LJ1835
Regulog: CopR - Lactobacillaceae
Regulator type: Transcription factor
Regulation mode: repressor
Size: 4 genes in 1 operons
Method: comparative genomics reconstruction; positions are relative to the first gene's start codon

Regulated operons:
Operon copR-copA2-copA3-copA
  Sites: TTGTTGACAAGTGTAAACTA at -61 (score 5.4); ATGATTACATTTGTAAACGA at -33 (score 6.3)
  copR (LJ1835): Copper transport transcriptional regulator CopR, CopY family
  copA2 (LJ1836): Copper-exporting ATPase (EC 3.6.3.4)
  copA3 (LJ1837): Copper-exporting ATPase (EC 3.6.3.4)
  copA (LJ1838): Copper-translocating P-type ATPase (EC 3.6.3.4)
